Pathway: lipopolysaccharide biosynthesis
Organism: Xanthomonas oryzae pv. oryzae (strain PXO99A)

Class: Bacterial outer membrane biogenesis

Member: 2-dehydro-3-deoxyphosphooctonate aldolase, gene kdsA (PXO_00173), UniProt B2SUA4, EC 2.5.1.55
  D-arabinose 5-phosphate + phosphoenolpyruvate + H2O = 3-deoxy-alpha-D-manno-2-octulosonate-8-phosphate + phosphate [RHEA:14053]
  Location: Cytoplasm
  Evidence for the pathway: by sequence model
